Caption: Biosynthetic pathway to NDP-valienol. Conversion of valienone 7-phosphate to valienol 1-phosphate requires stereoselective reduction of C-1 ketone and transfer of the phosphate group.
Paper: Nucleotidylation of Unsaturated Carbasugar in Validamycin Biosynthesis. Jongtae Yang, et al. Org Biomol Chem. ;9(2):438-449. PMC3124559, S4
Pathway figure: Biosynthetic pathway to NDP-valienol
